Organism: Pseudomonas aeruginosa PAO1
Location: Cytoplasmic
General function: regulation of transcription, DNA-templated, response to drug
Specific function: DNA binding, regulatory region DNA binding

Protein: EsrC (esrC, PA4596)